Equation: a 2'-unsubstituted isoflavone + reduced [NADPH--hemoprotein reductase] + O2 = a 2'-hydroxyisoflavone + oxidized [NADPH--hemoprotein reductase] + H2O + H(+)
Left side:
- a 2'-unsubstituted isoflavone [2'-unsubstituted isoflavones]: CHEBI:136891; formula C15HO2R9, charge 0; SMILES *c1cc(-c2c(*)oc3c(*)c(*)c(*)c(*)c3c2=O)c(*)c(*)c1*
- reduced [NADPH--hemoprotein reductase]: GENERIC:11964; reactive part FMNH2 (CHEBI:57618)
- O2 [dioxygen]: CHEBI:15379; formula O2, charge 0; SMILES O=O
Right side:
- a 2'-hydroxyisoflavone [2'-hydroxyisoflavones]: CHEBI:28206; formula C15HO3R9, charge 0; SMILES [1*]c1c([2*])c([3*])c([4*])c(-c2c([9*])oc3c([8*])c([7*])c([6*])c([5*])c3c2=O)c1O
- oxidized [NADPH--hemoprotein reductase]: GENERIC:11965; reactive part FMN (CHEBI:58210)
- H2O [water]: CHEBI:15377; formula H2O, charge 0; SMILES O
- H(+) [hydron]: CHEBI:15378; formula H, charge 1; SMILES [H+]
Reaction SMILES (left to right): *C1=C(*)C(*)=C(/C2=C(\*)OC3=C(*)C(*)=C(*)C(*)=C3C2=O)C([H])=C1*.CC1=C(C)C=C2C(=C1)NC1=C(NC(=O)NC1=O)N2C[C@H](O)[C@H](O)[C@H](O)COP(=O)([O-])[O-].O=O>>[1*]C1=C(O)C(/C2=C(\[9*])OC3=C([8*])C([7*])=C([6*])C([5*])=C3C2=O)=C([4*])C([3*])=C1[2*].CC1=C(C)C=C2C(=C1)/N=C1/C(=O)[N-]C(=O)N=C1N2C[C@H](O)[C@H](O)[C@H](O)COP(=O)([O-])[O-].[H]O[H].[H+]
Status: approved, chemically balanced.
General form of 3 reaction(s):
- formononetin + reduced [NADPH--hemoprotein reductase] + O2 = 2'-hydroxyformononetin + oxidized [NADPH--hemoprotein reductase] + H2O + H(+) (RHEA:12388)
- daidzein + reduced [NADPH--hemoprotein reductase] + O2 = 2'-hydroxydaidzein + oxidized [NADPH--hemoprotein reductase] + H2O + H(+) (RHEA:53208)
- genistein + reduced [NADPH--hemoprotein reductase] + O2 = 2'-hydroxygenistein + oxidized [NADPH--hemoprotein reductase] + H2O + H(+) (RHEA:56108)

Enzymes curated in Swiss-Prot (1 proteins, 1 organisms):
- Glycyrrhiza echinata (Licorice): CYP81E1 (P93147; experimental; PMID:9790908)

Literature: PMID:9790908

Enzyme classification: EC 1.14.14.90, isoflavone 2'-hydroxylase
Gene Ontology function: GO:0033773 isoflavone 2'-hydroxylase activity
Cross-references: MetaCyc RXN-11846; KEGG R07371
Rhea entry RHEA:18849.
